Aminoacyl-tRNA biosynthesis in Acinetobacter baumannii ATCC 17978
Subsystem of iACB23LX: Novel high-quality model of A. baumannii ATCC 17978 (BioModels MODEL2309120001), a genome-scale metabolic model of Acinetobacter baumannii ATCC 17978. It holds 1 reaction and 2 genes.

- ATP + L-Glutamate + TRNA (Glu) => AMP + L-Glutamyl-tRNA(Glu) + Diphosphate in the cytosol. Glutamyl-tRNA synthetase (EC 6.1.1.17, 6.1.1.24), encoded by YP_001083324.1 or YP_001086205.1. KEGG R05578; MetaNetX MNXR100295.